# UCK1
Type: protein
Organism: Homo sapiens
Identifier: Q9HA47
Protein name: Uridine-cytidine kinase 1

Targets:
1. UCK1 up-regulates the quantity of ADP(3-) (small molecule) by chemical modification. PMID 27239701
2. UCK1 up-regulates the quantity of cytidine 5'-monophosphate(2-) (small molecule) by chemical modification. PMID 27239701, PMID 11306702
3. UCK1 up-regulates the quantity of uridine 5'-monophosphate(2-) (small molecule) by chemical modification. PMID 11306702, PMID 27239701
4. UCK1 down-regulates the quantity of ATP(4-) (small molecule) by chemical modification. PMID 27239701
5. UCK1 down-regulates the quantity of cytidine (small molecule) by chemical modification. PMID 27239701
6. UCK1 down-regulates the quantity of uridine (small molecule) by chemical modification. PMID 27239701